heparan sulfate biosynthesis

Organisms with evidence: Homo sapiens
Source: MetaCyc
The source copy stores no step order; order and directions below are inferred from shared metabolites.

Identifier: PWY-6558
Pathway class: Glycosaminoglycan Biosynthesis
Part of: superpathway of heparan sulfate biosynthesis
Expected taxonomic range: Metazoa
References: PMID 11489926, 5484472, 15047699, 9151776, 11102866, 12512855, 12213784

Summary:
Background

Heparan sulfate is a linear polysaccharide found in all animal tissues. It occurs as a proteoglycan in which two or three heparan sulfate chains are attached to cell surface or extracellular matrix proteins, known as "core proteins". Heparan sulfate binds to diverse protein ligands (known as heparin-binding proteins) and regulates a wide variety of biological activities, including developmental processes, cell adhesion and motility, angiogenesis, blood coagulation and tumour metastasis.

The molecule is built of glycosaminoglycan chains attached to specific serine residues in a core protein. The chains are composed of a simple sugar backbone that is modified to different degrees depending on the cellular conditions. The backbone is built of several types of disaccharide building units with different sulfation patterns and can accomodate over 1,000,000 different sequences built up of up to 200 disaccharide units [PMID 11102866].

The disaccharide building units are composed of a hexose sugar and a uronic acid. The most common repeating unit, which makes up around 50% of the total disaccharide units in heparan sulfate, is composed of β-D-glucuronate linked to N-acetyl-α-D-glucosamine. In other units β-D-glucuronate may be substituted by α-L-iduronate or its sulfated form α-L-iduronate 2-O-sulfate, and N-acetyl-β-D-glucosamine may be sulfated to N-sulfo-D-glucosamine, α-D-N-sulfoglucosamine 6-O-sulfate, a [heparan sulfate]-α-D-N-sulfoglucosamine 3-O-sulfate or a [heparan sulfate]-α-D-N-sulfoglucosamine 3,6-O-bissulfate.

Heparan sulfate chains comprise three different types of domains: S-domains that contain contiguous N-sulfated residues, unmodified N-acetyl-rich regions, and mixed transition zones between the S-domains and the unmodified segments. Only the S-domains have binding capacities for growth factors and other proteins [PMID 11489926]. The structure of heparin is very similar, but its chains are not organized into distinct sulfated and non-sulfated domains [PMID 15047699].

The synthesis of heparan sulfate takes place in the Golgi apparatus, with the exception of the first reaction, the attachemnt of xylose to the core protein, which takes place within the endoplasmic reticulum.

About This Pathway

The synthesis of heparan sulfate begins with the formation of a tetrasaccharide linkage region on the core protein, as described in glycoaminoglycan-protein linkage region biosynthesis. Once the linkage region is synthesized, a key reaction, catalyzed by EXTL2 and EXTL3, adds an N-acetyl-α-D-glucosamine residue to the linkage region tetrasaccharide. This addition is a molecular switch that prevents the synthesis of chondroitin sulfate or dermatan sulfate on the linkage region. The chain is then elongated by the exostosin complex, a bifunctional protein composed of EXT1 and EXT2 units, that can add both β-D-glucuronate and N-acetyl-α-D-glucosamine in an alternating manner to the nascent chain. Once the basic backbone is synthesized, many enzymes alter the structure.

A key enzyme is the bifunctional heparan sulfate N-deacetylase/N-sulfotransferase (4 isoforms are encoded by NDST1, NDST2, NDST3 and NDST4). The enzyme removes the acetyl groups from a [heparan]-N-acetyl-α-D-glucosamine residues in what would become S-regions, and sulfates the free NH2 groups, resulting in a [heparan sulfate]-α-D-N-sulfoglucosamine.

Heparosan-N-sulfate-glucuronate 5-epimerase ( GLCE) converts β-D-glucuronate residues to α-L-iduronate residues. [Heparan sulfate]-uronosyl-2-O-sulfotransferase 1 ( HS2ST1), which interacts with GLCE, transfers a sulfate group to the C2 position of the α-L-iduronate residues.

Finally, a set of 3-O-sulfotransferases and 6-O-sulfotransferases act on the a [heparan sulfate]-α-D-N-sulfoglucosamine residues, resulting in formation of the bi-sulfated forms a [heparan sulfate]-α-D-N-sulfoglucosamine 3-O-sulfate, a [heparan sulfate]-α-D-N-sulfoglucosamine 6-O-sulfate and the triple-sulfated a [heparan sulfate]-α-D-N-sulfoglucosamine 3,6-O-bissulfate residues.

Steps:
1. heparosan-[core protein] => a [heparan sulfate]-α-L-iduronate (EC 5.1.3.17; 5.1.3.17-RXN)
   enzyme: heparosan-N-sulfate-glucuronate 5-epimerase [Homo sapiens], encoded by GLCE; located in Golgi membrane
2. a [heparan sulfate]-α-L-iduronate + H2O => a [heparan sulfate]-α-D-glucosamine + acetate + H+ (EC 3.1.1.-; RXN-11557)
   enzyme: heparan sulfate N-deacetylase [Homo sapiens], encoded by NDST4 (Q9H3R1), NDST3 (UNQ2544/PRO4998), NDST2 (P52849)
   enzyme: heparan sulfate N-deacetylase [Homo sapiens], encoded by NDST1 (P52848); located in Golgi membrane
3. a [heparan sulfate]-α-D-glucosamine + 3'-phosphoadenylyl-sulfate => a [heparan sulfate]-α-D-N-sulfoglucosamine + adenosine 3',5'-bisphosphate (EC 2.8.2.8; HEPARITIN-SULFOTRANSFERASE-RXN)
   enzyme: heparan sulfate N-sulfotransferase [Homo sapiens], encoded by NDST1 (P52848); located in Golgi membrane
   enzyme: heparan sulfate N-sulfotransferase [Homo sapiens], encoded by NDST4 (Q9H3R1), NDST3 (UNQ2544/PRO4998), NDST2 (P52849)
4. a [heparan sulfate]-α-D-N-sulfoglucosamine + 3'-phosphoadenylyl-sulfate => a [heparan sulfate]-α-D-N-sulfoglucosamine 6-O-sulfate + adenosine 3',5'-bisphosphate + H+ (EC 2.8.2.-; RXN-11562)
   enzyme: [heparan-sulfate]-6-O-sulfotransferase [Homo sapiens], encoded by HS6ST1 (O60243); activated by Protamines; inhibited by L-dithiothreitol; located in Golgi membrane
   enzyme: [heparan-sulfate]-6-O-sulfotransferase, gene not recorded (protein [heparan-sulfate]-6-O-sulfotransferase 2)
   enzyme: [heparan-sulfate]-6-O-sulfotransferase [Homo sapiens], encoded by HS6ST3 (Q8IZP7), HS6ST2; located in Golgi membrane
5. a [heparan sulfate]-α-D-N-sulfoglucosamine 6-O-sulfate + 3'-phosphoadenylyl-sulfate => a [heparan sulfate]-α-D-N-sulfoglucosamine 3,6-O-bissulfate + adenosine 3',5'-bisphosphate + H+ (EC 2.8.2.-; RXN-11563)
   enzyme: [heparan sulfate]-α-D-N-sulfoglucosamine-6-O-sulfate 3-O-sulfotransferase [Homo sapiens], encoded by HS3ST1 (O14792); located in Golgi lumen
6. a [heparan sulfate]-α-D-N-sulfoglucosamine + 3'-phosphoadenylyl-sulfate => a [heparan sulfate]-α-D-N-sulfoglucosamine 3-O-sulfate + adenosine 3',5'-bisphosphate + H+ (EC 2.8.2.29; 2.8.2.29-RXN)
   enzyme: [heparan sulfate]-glucosamine 3-O-sulfotransferase [Homo sapiens], encoded by HS3ST2 (UNQ2442/PRO5004); located in Golgi membrane
   follows step 3
7. a [heparan sulfate]-α-D-N-sulfoglucosamine + 3'-phosphoadenylyl-sulfate => a [heparan sulfate]-α-D-N-sulfoglucosamine 3-O-sulfate + adenosine 3',5'-bisphosphate + H+ (EC 2.8.2.23; 2.8.2.23-RXN)
   enzyme: [heparan sulfate]-α-D-N-sulfoglucosamine 3-O-sulfotransferase [Homo sapiens], encoded by HS3ST1 (O14792); located in Golgi lumen
   follows step 3
8. UDP-N-acetyl-α-D-glucosamine + a 3-O-[β-D-GlcA-(1→3)-β-D-Gal-(1→3)-β-D-Gal-(1→4)-β-D-Xyl]-L-seryl-[protein] => a 3-O-[α-D-GlcNAc-(1→4)-β-D-GlcA-(1→3)-β-D-Gal-(1→3)-β-D-Gal-(1→4)-β-D-Xyl]-L-seryl-[protein] + H+ + UDP (EC 2.4.1.223; 2.4.1.223-RXN)
   enzyme: glucuronyl-galactosyl-proteoglycan 4-alpha-N-acetylglucosaminyltransferase [Homo sapiens], encoded by EXTL3 (O43909)
   enzyme: glucuronyl-galactosyl-proteoglycan 4-α-N-acetylglucosaminyltransferase [Homo sapiens], encoded by EXTL2 (Q9UBQ6)
9. UDP-α-D-glucuronate + a 3-O-[α-D-GlcNAc-(1→4)-β-D-GlcA-(1→3)-β-D-Gal-(1→3)-β-D-Gal-(1→4)-β-D-Xyl]-L-seryl-[protein] => a 3-O-[β-D-GlcA-(1→3)-α-D-GlcNAc-(1→4)-β-D-GlcA-(1→3)-β-D-Gal-(1→3)-β-D-Gal-(1→4)-β-D-Xyl]-L-seryl-[protein] + UDP + H+ (EC 2.4.1.225; 2.4.1.225-RXN)
   enzyme: N-acetylglucosaminyl-proteoglycan 4-β-glucuronosyltransferase [Homo sapiens], encoded by EXT2 (Q93063) + EXT1 (Q16394)
10. UDP-N-acetyl-α-D-glucosamine + a 3-O-[β-D-GlcA-(1→3)-α-D-GlcNAc-(1→4)-β-D-GlcA-(1→3)-β-D-Gal-(1→3)-β-D-Gal-(1→4)-β-D-Xyl]-L-seryl-[protein] => a 3-O-[α-D-GlcNAc-(1→4)-β-D-GlcA-(1→3)-α-D-GlcNAc-(1→4)-β-D-GlcA-(1→3)-β-D-Gal-(1→3)-β-D-Gal-(1→4)-β-D-Xyl]-L-seryl-[protein] + UDP + H+ (EC 2.4.1.224; 2.4.1.224-RXN)
   enzyme: glucuronosyl-N-acetylglucosaminyl-proteoglycan 4-α-N-acetylglucosaminyltransferase [Homo sapiens], encoded by EXT2 (Q93063) + EXT1 (Q16394)
   enzyme: N-acetylglucosaminyl-proteoglycan 4-β-glucuronosyltransferase [Homo sapiens], encoded by EXTL1 (Q92935)
11. a [heparan sulfate]-α-L-iduronate + 3'-phosphoadenylyl-sulfate => a [heparan-sulfate]-2-O-sulfo-α-L-iduronate + adenosine 3',5'-bisphosphate + H+ (EC 2.8.2.-; RXN-11558)
   enzyme: [heparan sulfate]-α-L-iduronate-2-O-sulfotransferase [Homo sapiens], encoded by HS2ST1 (Q7LGA3)
   enzyme: [heparan sulfate]-uronosyl-2-O-sulfotransferase [Homo sapiens], encoded by HS2ST1 (O75036); located in Golgi membrane
   follows step 1
12. a [heparan-sulfate]-2-O-sulfo-α-L-iduronate + 3'-phosphoadenylyl-sulfate => a [heparan sulfate]-α-D-glucosamine 3-sulfate + adenosine 3',5'-bisphosphate + H+ (EC 2.8.2.30; 2.8.2.30-RXN)
   enzyme: [heparan sulfate]-glucosamine 3-O-sulfotransferase [Homo sapiens], encoded by HS3ST3B1 (Q9Y662), HS3ST3A1 (UNQ2551/PRO6180); located in Golgi membrane

Genes (18): GLCE, NDST4, NDST3, NDST2, NDST1, HS6ST1, HS6ST3, HS6ST2, HS3ST1, HS3ST2, EXTL3, EXTL2, EXT2, EXT1, EXTL1, HS2ST1, HS3ST3B1, HS3ST3A1
